CLDN6-related signaling pathways, identified using KEGG pathway searches
Bioinformatic analysis reveals potential properties of human Claudin-6 regulation and functions. Dongjing Lin, et al. Oncol Rep. 2017 Aug;38(2):875-885. PMC5561977, F10

CLDN6-related signaling pathways, identified using KEGG pathway searches. (A) Cell apoptosis is induced by ASK1-MKK7-JNK signaling and casp12. (B) The effects of ASK1 on p38 expression is shown through downstream MKK3 and MKK6 molecules.

Automatic matches of the figure's words to Homo sapiens gene names (unchecked): SKP1
